A KEGG ortholog group

[Functional classification]
KEGG Orthology (KO) > Brite Hierarchies > Protein families: signaling and cellular processes > Cilium and associated proteins
Cilium and associated proteins > Motile cilia and associated proteins > Other motile cilia associated proteins

This ortholog is cilia- and flagella-associated protein 90.
KEGG ortholog K28109
Symbol: CFAP90

[Genes in model organisms]
Homo sapiens (human): CFAP90
Mus musculus (house mouse): Cfap90
Rattus norvegicus (rat): Cfap90
Danio rerio (zebrafish): cfap90

[References]
Gui M et al. SPACA9 is a lumenal protein of human ciliary singlet and doublet microtubules. Proc Natl Acad Sci U S A 119:e2207605119 (2022) doi:10.1073/pnas.2207605119
